GAA: pathway-derived functional interactions
Reactome functional interaction network. Organism: Homo sapiens.

- GAA acts on [catalysis] GYG1.
- GAA is acted on by [expression control] USF1.